EC 2.7.12.2: mitogen-activated protein kinase kinase (BRENDA) (part 9 of 10)

Purification:
- recombinant GST-tagged wild-type and mutant Pfnek3 enzymes from Escherichia coli strain BL21 by glutathione affinity chromatography; Plasmodium falciparum [Low 2012]
- recombinant His-tagged MKK1 wild-type and mutants solubilized from inclusion bodies expressed in Eschrichia coli strain BL21 by nickel affinity chromatography; Trypanosoma brucei brucei [Jensen 2011]
- recombinant His-tagged MKK5 wild-type and mutant solubilized from inclusion bodies expressed in Escherichia coli strain BL21 by nickel affinity chromatography; Trypanosoma brucei brucei [Jensen 2011]
- recombinant wild-type and mutant GST-fusion enzymes from Escherichia coli by glutathione affinity chromatography; Leishmania mexicana [Kuhn 2005]

Renaturation:
- recombinant His-tagged MKK1 wild-type and mutants from Escherichia coli strain BL21 inclusion bodies by 8 M urea; Trypanosoma brucei brucei [Jensen 2011]
- recombinant His-tagged MKK5 wild-type and mutant from Escherichia coli strain BL21 inclusion bodies by 8 M urea; Trypanosoma brucei brucei [Jensen 2011]

Application:
- MAPKK is involved in IPO expression pathway, but the regulatory role of MAPKK in ethylene transduction pathway is in the downstream of Ca2+ accumulation in cytosol. Position of MAPKK in the signal transduction of ethylene is downstream of the dephosphorylated protein(s). The signal induced by ethylene is transferred to dephosphorylated protein(s) first, and then passes to MAPKK to cause the activation of IPO; Ipomoea batatas [Chen 2007]
- MEK/ERK pathway plays an important role in myeloid differentiation, especially granulocyte/macrophage lineage commitment, not only in ectopic interleukin-2 driven lineage conversion in common lymphoid progenitors but also in physiologic hematopoiesis; Mus musculus [Hsu 2007]
- MEK1 is an important regulator of SMAD3 expression; Homo sapiens [Ross 2007]
- MEK1 plays an in vivo role in Golgi reorganization, which regulates cell cycle progression, MEK signaling promotes G2/M cell cycle transition by unlinking the Golgi, that involves, at least in part, phosphorylation of the putative Golgi structural protein GRASP55; Homo sapiens [Feinstein 2007]
- MKK3 pathway plays a role in pathogen defense, MKK3 is an upstream activator of the group C MAPKs MPK1, MPK2, MPK7, and MPK14. MKK3 shows the strongest interaction with MPK7, it phosphorylates MPK7. H2O2, but not flg22, activates MPK7 in an MKK3-mediated manner, MKK3 and MPK7 are part of a signaling pathway that regulates PR1 expression; Arabidopsis thaliana [Doczi 2007]
- MKK4 promotes the survival of MEF cells by decreasing the expression of phosphatase and tensin homologue deleted from chromosome 10 PTEN. MKK4 inhibits PTEN transcription by activating NFkappaB, a transcriptional suppressor of PTEN. MKK4 is required for nuclear translocation of RelA/p65 and processing of the NFkappaB2 precursor p100 into the mature form p52. MKK4 promotes cell survival by activating phosphatidylinositol 3-kinase through an NFkappaB/PTEN-dependent pathway; Mus musculus [Xia 2007]
- the carboxyl-most 20 amino acids of MAP3K11 interact with the CRISP domain of CRISP2. CRISP2 may be a MAP3K11-modifying protein or, alternatively, MAP3K11 acts to phosphorylate CRISP2 during acrosome development; Mus musculus [Gibbs 2007]
- agriculture (quantitative trait locus Qsd2-AK at SD2 is the single major determinant explaining the difference in seed dormancy between the dormant cultivar Azumamugi (Az) and the nondormant cultivar Kanto Nakate Gold (KNG). The dormant Az allele of MKK3 is recessive, the N260T substitution in this allele decreases MKK3 kinase activity and appears to be causal for Qsd2-AK. The N260T substitution occurs in the immediate ancestor allele of the dormant allele, and the established dormant allele became prevalent in barley cultivars grown in East Asia, where the rainy season and harvest season often overlap); Hordeum vulgare [Nakamura 2016]
- analysis (development of a continuous spectrophotometric assay for mitogen-activated protein kinase kinases); Homo sapiens [Zheng 2012]
- analysis (development of a protein chip consisting of a silicone elastomer microwell array with recombinant enzyme covalently attached to the wells via a 3-glycidoxypropyltrimethoxysilane crosslinker for large scale activity assay, overview); Saccharomyces cerevisiae [Zhu 2000]
- drug development (because of their importance in cell proliferation and signaling, MAPK pathways are being targeted for drugs for oncology, inflammation and other conditions. MEK inhibitors may be beneficial for cancer therapy. MEK inhibition is likely to be of particular importance in specific tumors where the MEK pathway is highly and directly activated); Homo sapiens [Chapman 2011]
- drug development (design and synthesis of a new series of MEK1 inhibitors, the 4-anilino-5-carboxamido-2-pyridones); Mus musculus [Spicer 2007]
- medicine (MKK inhibition by anthrax lethal toxin LeTx is a broadly effective strategy for targeting neovascularization in fibrosarcomas and other similar proliferative lesions); Homo sapiens [Ding 2008]
- medicine (MKK4 immunolabeling detects precursor lesions of gastric adenocarcinoma that are otherwise clinically, radiographically, and endoscopically inapparent, is useful in the diagnosis and therapeutic targeting of gastric adenocarcinoma precursor lesions); Homo sapiens [Cunningham 2006]
- medicine (acts as tumor suppressor, but can also promote tumor growth, plays a role in liver formation, the immune system and cardiac hypertrophy, contributes to optimal c-Jun N-terminal kinase activation); Mus musculus [Whitmarsh 2007]
- medicine (important role for MKK4 pathways in controlling cancer development, has a tumor suppression function, the MKK4 gene is mutated at a frequency of 5% in a number of cancer types. In contrast, studies in other cell types suggest that MKK4 and c-Jun N-terminal kinase participate in tumor promotion); Homo sapiens [Whitmarsh 2007]
- medicine (key activator of p38 MAPK in glioma, MKK3 activation is strongly correlated with p38 activation in vitro and in vivo, strong promoter of tumor invasion, progression, and poor patient survival, interference with MKK3 signaling through a novel treatment combination of p38 inhibitor plus temozolomide heightens the vulnerability of glioma to chemotherapy); Homo sapiens [Demuth 2007]
- medicine (novel isoform of human MKK7, is expressed in various normal tissues, tumors, and in synoviocytes from rheumatoid and osteoarthritis patients. Recombinant MKK7gamma1 can be phosphorylated and activated by MEKK1); Homo sapiens [Michael 2006]
- medicine (plays a role in acute myelogenous leukemia, Raf/MEK/ERK pathway regulates the subcellular localization of p53 and the relative contribution of transcription-dependent and transcription-independent pathways in p53-mediated apoptosis); Homo sapiens [Kojima 2007]
- medicine (targets c-Jun N-terminal kinase but not p38); Drosophila melanogaster [Whitmarsh 2007]
- medicine Porphyromonas gingivalis-secreted factors may initiate MEK/ERK signal pathways and lead to myocardial cell hypertrophy and apoptosis; Rattus norvegicus [Lee 2006]

Names used:
- MKK3 is a group B MAPK kinase; Arabidopsis thaliana [Doczi 2007]
- the enzyme belongs to the MKK familly; Drosophila melanogaster, Rattus norvegicus, Xenopus laevis, Homo sapiens, Mus musculus [Whitmarsh 2007]
- 103628000; Zea mays [Chang 2017]
- apoptosis signal-regulating kinase 1; Mus musculus [Tobiume 1997]
- ASK1; Mus musculus, Homo sapiens [Tobiume 1997, Ichijo 1997]
- At3g21220; Arabidopsis thaliana [Xing 2015]
- BcOs4; Botrytis cinerea [Yan 2010]
- BOS5; Botrytis cinerea [Yan 2010]
- CaSTE7; Candida albicans [Singh 1997]
- cdc7 protein kinase; Schizosaccharomyces pombe [Fankhauser 1994]
- Cdc7p kinase; Schizosaccharomyces pombe [Schmidt 1997]
- cell division control protein 7; Schizosaccharomyces pombe [Fankhauser 1994, Schmidt 1997]
- cpkk1; Cryphonectria parasitica [Moretti 2014]
- cpkk2; Cryphonectria parasitica [Moretti 2014]
- cpkk3; Cryphonectria parasitica [Moretti 2014]
- DMKK4; Drosophila melanogaster [Whitmarsh 2007]
- dual specificity mitogen-activated protein kinase kinase 1; Homo sapiens, Oryctolagus cuniculus, Mus musculus, Rattus norvegicus, Xenopus laevis, Cricetulus griseus [Vitale 2000, Alessi 1994, Ashworth 1992, Nakielny 1992, Wu 1992, Crews 1992a, Crews 1992b, Duesbery 1998, Otsu 1993, Zheng 1993, Doring 1993, Wu 1993b, Seger 1992, Kosako 1993, Pages 1994]
- dual specificity mitogen-activated protein kinase kinase 2; Homo sapiens, Mus musculus, Rattus norvegicus, Cyprinus carpio, Gallus gallus [Vitale 2000, Crews 1992b, Duesbery 1998, Otsu 1993, Wu 1993a, Zheng 1993, Brott 1993, Huang 1994, Wang 1997]
- dual specificity mitogen-activated protein kinase kinase 3; Mus musculus, Homo sapiens [Kawai 2001, Derijard 1995, Moriguchi 1996a, Raingeaud 1996, Teng 2001]
- dual specificity mitogen-activated protein kinase kinase 4; Homo sapiens, Mus musculus [Derijard 1995, Vitale 2000, Lin 1995, Su 1998, Sanchez 1994]
- dual specificity mitogen-activated protein kinase kinase 5; Homo sapiens, Rattus norvegicus [Zhou 1995, English 1995]
- dual specificity mitogen-activated protein kinase kinase 6; Homo sapiens, Mus musculus [Vitale 2000, Raingeaud 1996, Cuenda 1996, Han 1996, Moriguchi 1996b, Stein 1996]
- dual specificity mitogen-activated protein kinase kinase 7; Homo sapiens [Tournier 1997, Foltz 1998, Lu 1997, Vitale 2000, Wu 1997]
- dual specificity mitogen-activated protein kinase kinase dSOR1; Drosophila melanogaster [Tsuda 1993]
- dual specificity mitogen-activated protein kinase kinase hemipterous; Drosophila melanogaster [Glise 1995]
- dual specificity mitogen-activated protein kinase kinase mek-2; Caenorhabditis elegans [Wu 1995]
- dual specificity protein kinase FUZ7; Ustilago maydis [Banuett 1994]
- ERK; Homo sapiens, Rattus norvegicus, Mus musculus [Jia 2005, Liang 2006, Calipel 2003, Atwal 2003, Karim 2006, Wang 2010]
- ERK 1; Rattus norvegicus [Gil 2003]
- ERK 2; Rattus norvegicus [Gil 2003]
- ERK1; Mesocricetus auratus [Tan 2004]
- ERK2; Mesocricetus auratus [Tan 2004]
- extracellular signal-regulated kinase; Mus musculus [Karim 2006, Kang 2008]
- extracellular-signal-regulated kinase; Rattus norvegicus, Mesocricetus auratus [Liang 2006, Atwal 2003, Tan 2004]
- extracellular-signal-regulated kinase 1; Rattus norvegicus [Gil 2003]
- extracellular-signal-regulated kinase 2; Rattus norvegicus [Gil 2003]
- GhMKK3; Gossypium hirsutum [Wang 2016c]
- GRMZM2G163217; Zea mays [Chang 2017]
- HEP protein; Drosophila melanogaster [Glise 1995]
- JNKK1; Homo sapiens [Geng 2015]
- JNKK2; Homo sapiens [Wu 1997]
- mammalian MAP kinase kinase; Cricetulus griseus [Pages 1994]
- MAP kinase kinase; Oryza sativa, Zea mays, Lotus japonicus [Kumar 2008, Cai 2014, Chen 2012]
- MAP kinase kinase 4; Drosophila melanogaster, Rattus norvegicus, Xenopus laevis, Homo sapiens, Mus musculus [Whitmarsh 2007]
- MAP kinase kinase homologue; Leishmania mexicana [Kuhn 2005]
- MAP kinase kinase MKK1/SSP32; Saccharomyces cerevisiae [Boyer 1996, Irie 1993]
- MAP kinase kinase MKK2/SSP33; Saccharomyces cerevisiae [Bussey 1997, Irie 1993]
- MAP kinase kinase skh1/pek1; Schizosaccharomyces pombe [Wood 2002, Loewith 2000, Sugiura 1999]
- MAP2K; Cryphonectria parasitica [Moretti 2014]
- MAP2K3; Rattus norvegicus [BRENDA reference 761466]
- MAP2K4; Homo sapiens [Matsumoto 2012, Geng 2015]
- MAP2K7; Homo sapiens [Kinoshita 2017, Gibson 2019]
- MAP3K11; Mus musculus [Gibbs 2007]
- MAPK kinase; eukaryota, Arabidopsis thaliana, Homo sapiens [Hunter 1995, Doczi 2007, Ding 2008, Wang 2010, Zheng 2012]
- MAPK kinase 1; Homo sapiens [Chapman 2011]
- MAPK kinase 2; Homo sapiens [Chapman 2011]
- MAPK kinase 3; Homo sapiens [Demuth 2007]
- MAPK kinase 6; Homo sapiens [Zheng 2012]
- MAPK kinase kinase-1; Homo sapiens [Mokhtari 2008]
- MAPK kinase-1; eukaryota [Adams 2001]
- MAPK/Erk kinase; Mus musculus, Rattus norvegicus [Crews 1992b, Maharjan 2010]
- MAPK/ERK kinase 1; Homo sapiens [Zheng 2012]
- MAPK/ERK kinase 5; Homo sapiens [Zhou 1995]
- MAPKK; eukaryota, Arabidopsis thaliana, Ipomoea batatas, Plasmodium falciparum, Verticillium dahliae, Botrytis cinerea, Zea mays, Lotus japonicus, Oryza sativa Indica Group [Hunter 1995, Doczi 2007, Chen 2007, Low 2012, Tian 2016, Yan 2010, Cai 2014, Chen 2012, Kumar 2014, Wankhede 2013, Kumar 2013]
- MAPKK 1; Oryza sativa [Kumar 2008]
- MAPKK 10-2; Oryza sativa [Kumar 2008]
- MAPKK 3; Oryza sativa [Kumar 2008]
- MAPKK 4; Oryza sativa [Kumar 2008]
- MAPKK 6; Oryza sativa [Kumar 2008]
- MAPKK1; Mus musculus, Zea mays [Duesbery 1998, Cai 2014]
- MAPKK2; Homo sapiens [Duesbery 1998]
- MAPKK3; Arabidopsis thaliana, Gossypium hirsutum [Lee 2015, Wang 2016c]

References:
[Hunter 1995] Hunter, T. Protein kinases and phosphatases: the yin and yang of protein phosphorylation and signaling (1995), Cell, 80, 225-236.
[Adams 2001] Adams, J.A. Kinetic and catalytic mechanisms of protein kinases (2001), Chem. Rev., 101, 2271-2290.
[Wood 2002] Wood, V.; Gwilliam, R.; Rajandream, M.A.; Lyne, M.; Lyne, R.; et al. The genome sequence of Schizosaccharomyces pombe (2002), Nature, 415, 871-880.
[Boyer 1996] Boyer, J.; Michaux, G.; Fairhead, C.; Gaillon, L.; Dujon, B. Sequence and analysis of a 26.9 kb fragment from chromosome XV of the yeast Saccharomyces cerevisiae (1996), Yeast, 12, 1575-1586.
[Bussey 1997] Bussey, H.; Storms, R.K.; Ahmed, A.; Albermann, K.; et al. The nucleotide sequence of Saccharomyces cerevisiae chromosome XVI (1997), Nature, 387, 103-105.
[Kawai 2001] Kawai, J.; Shinagawa, A.; Shibata, K.; Yoshino, M.; Itoh, M.; et al. Functional annotation of a full-length mouse cDNA collection (2001), Nature, 409, 685-690.
[Derijard 1995] Derijard, B.; Raingeaud, J.; Barrett, T.; Wu, I.H.; Han, J.; Ulevitch, R.J.; Davis, R.J. Independent human MAP-kinase signal transduction pathways defined by MEK and MKK isoforms (1995), Science, 267, 682-685.
[Zhou 1995] Zhou, G.; Bao, Z.Q.; Dixon, J.E. Components of a new human protein kinase signal transduction pathway (1995), J. Biol. Chem., 270, 12665-12669.
[Tournier 1997] Tournier, C.; Whitmarsh, A.J.; Cavanagh, J.; Barrett, T.; Davis, R.J. Mitogen-activated protein kinase kinase 7 is an activator of the c-Jun NH2-terminal kinase (1997), Proc. Natl. Acad. Sci. USA, 94, 7337-7342.
[Moriguchi 1996a] Moriguchi, T.; Toyoshima, F.; Gotoh, Y.; Iwamatsu, A.; et al. Purification and identification of a major activator for p38 from osmotically shocked cells. Activation of mitogen-activated protein kinase kinase 6 by osmotic shock, tumor necrosis factor-alpha, and H2O2 (1996), J. Biol. Chem., 271, 26981-26988.
[Foltz 1998] Foltz, I.N.; Gerl, R.E.; Wieler, J.S.; Luckach, M.; Salmon, R.A.; Schrader, J.W. Human mitogen-activated protein kinase kinase 7 (MKK7) is a highly conserved c-Jun N-terminal kinase/stress-activated protein kinase (JNK/SAPK) activated by environmental stresses and physiological stimuli (1998), J. Biol. Chem., 273, 9344-9351.
[Lu 1997] Lu, X.; Nemoto, S.; Lin, A. Identification of c-Jun NH2-terminal protein kinase (JNK)-activating kinase 2 as an activator of JNK but not p38 (1997), J. Biol. Chem., 272, 24751-24754.
[Vitale 2000] Vitale, G.; Bernardi, L.; Napolitani, G.; Mock, M.; Montecucco, C. Susceptibility of mitogen-activated protein kinase kinase family members to proteolysis by anthrax lethal factor (2000), Biochem. J., 352, 739-745.
[Wu 1997] Wu, Z.; Wu, J.; Jacinto, E.; Karin, M. Molecular cloning and characterization of human JNKK2, a novel Jun NH2-terminal kinase-specific kinase (1997), Mol. Cell. Biol., 17, 7407-7416.
[Tobiume 1997] Tobiume, K.; Inage, T.; Takeda, K.; Enomoto, S.; Miyazono, K.; Ichijo, H. Molecular cloning and characterization of the mouse apoptosis signal-regulating kinase 1 (1997), Biochem. Biophys. Res. Commun., 239, 905-910.
[Alessi 1994] Alessi, D.R.; Saito, Y.; Campbell, D.G.; Cohen, P.; Sithanandam, G.; Rapp, U.; Ashworth, A.; Marshall, C.J.; Cowley, S. Identification of the sites in MAP kinase kinase-1 phosphorylated by p74raf-1 (1994), EMBO J., 13, 1610-1619.
[Ashworth 1992] Ashworth, A.; Nakielny, S.; Cohen, P.; Marshall, C. The amino acid sequence of a mammalian MAP kinase kinase (1992), Oncogene, 7, 2555-2556.
[Nakielny 1992] Nakielny, S.; Campbell, D.G.; Cohen, P. MAP kinase kinase from rabbit skeletal muscle. A novel dual specificity enzyme showing homology to yeast protein kinases involved in pheromone-dependent signal transduction (1992), FEBS Lett., 308, 183-189.
[Wu 1992] Wu, J.; Michel, H.; Rossomando, A.; Haystead, T.; Shabanowitz, J.; Hunt, D.F.; Sturgill, T.W. Renaturation and partial peptide sequencing of mitogen-activated protein kinase (MAP kinase) activator from rabbit skeletal muscle (1992), Biochem. J., 285, 701-705.
[Crews 1992a] Crews, C.M.; Alessandrini, A.; Erikson, R.L. The primary structure of MEK, a protein kinase that phosphorylates the ERK gene product (1992), Science, 258, 478-480.
[Crews 1992b] Crews, C.M.; Erikson, R.L. Purification of a murine protein-tyrosine/threonine kinase that phosphorylates and activates the Erk-1 gene product: relationship to the fission yeast byr1 gene product (1992), Proc. Natl. Acad. Sci. USA, 89, 8205-8209.
[Duesbery 1998] Duesbery, N.S.; Webb, C.P.; Leppla, S.H.; Gordon, V.M.; Klimpel, K.R.; Copeland, T.D.; Ahn, N.G.; Oskarsson, M.K.; Fukasawa, K.; Paull, K.D.; Vande Woude, G.F. Proteolytic inactivation of MAP-kinase-kinase by anthrax lethal factor (1998), Science, 280, 734-737.
[Irie 1993] Irie, K.; Takase, M.; Lee, K.S.; Levin, D.E.; Araki, H.; Matsumoto, K.; Oshima, Y. MKK1 and MKK2, which encode Saccharomyces cerevisiae mitogen-activated protein kinase-kinase homologs, function in the pathway mediated by protein kinase C (1993), Mol. Cell. Biol., 13, 3076-3083.
[Otsu 1993] Otsu, M.; Terada, Y.; Okayama, H. Isolation of two members of the rat MAP kinase kinase gene family (1993), FEBS Lett., 320, 246-250.
[Wu 1993a] Wu, J.; Harrison, J.K.; Dent, P.; Lynch, K.R.; Weber, M.J.; Sturgill, T.W. Identification and characterization of a new mammalian mitogen-activated protein kinase kinase, MKK2 (1993), Mol. Cell. Biol., 13, 4539-4548.
[Zheng 1993] Zheng, C.F.; Guan, K.L. Cloning and characterization of two distinct human extracellular signal-regulated kinase activator kinases, MEK1 and MEK2 (1993), J. Biol. Chem., 268, 11435-11439.
[Fankhauser 1994] Fankhauser, C.; Simanis, V. The cdc7 protein kinase is a dosage dependent regulator of septum formation in fission yeast (1994), EMBO J., 13, 3011-3019.
[Schmidt 1997] Schmidt, S.; Sohrmann, M.; Hofmann, K.; Woollard, A.; Simanis, V. The Spg1p GTPase is an essential, dosage-dependent inducer of septum formation in Schizosaccharomyces pombe (1997), Genes Dev., 11, 1519-1534.
[Lin 1995] Lin, A.; Minden, A.; Martinetto, H.; Claret, F.X.; Lange-Carter, C.; Mercurio, F.; Johnson, G.L.; Karin, M. Identification of a dual specificity kinase that activates the Jun kinases and p38-Mpk2 (1995), Science, 268, 286-290.
[Su 1998] Su, G.H.; Hilgers, W.; Shekher, M.C.; Tang, D.J.; Yeo, C.J.; Hruban, R.H.; Kern, S.E. Alterations in pancreatic, biliary, and breast carcinomas support MKK4 as a genetically targeted tumor suppressor gene (1998), Cancer Res., 58, 2339-2342.
[Singh 1997] Singh, P.; Ghosh, S.; Datta, A. A novel MAP-kinase kinase from Candida albicans (1997), Gene, 190, 99-104.
[Raingeaud 1996] Raingeaud, J.; Whitmarsh, A.J.; Barrett, T.; Derijard, B.; Davis, R.J. MKK3- and MKK6-regulated gene expression is mediated by the p38 mitogen-activated protein kinase signal transduction pathway (1996), Mol. Cell. Biol., 16, 1247-1255.
[Teng 2001] Teng, D.H.; Chen, Y.; Lian, L.; Ha, P.C.; Tavtigian, S.V.; Wong, A.K. Mutation analyses of 268 candidate genes in human tumor cell lines (2001), Genomics, 74, 352-364.
[Sanchez 1994] Sanchez, I.; Hughes, R.T.; Mayer, B.J.; Yee, K.; Woodgett, J.R.; Avruch, J.; Kyriakis, J.M.; Zon, L.I. Role of SAPK/ERK kinase-1 in the stress-activated pathway regulating transcription factor c-Jun (1994), Nature, 372, 794-798.
[Cuenda 1996] Cuenda, A.; Alonso, G.; Morrice, N.; Jones, M.; Meier, R.; Cohen, P.; Nebreda, A.R. Purification and cDNA cloning of SAPKK3, the major activator of RK/p38 in stress- and cytokine-stimulated monocytes and epithelial cells (1996), EMBO J., 15, 4156-4164.
[Han 1996] Han, J.; Lee, J.D.; Jiang, Y.; Li, Z.; Feng, L.; Ulevitch, R.J. Characterization of the structure and function of a novel MAP kinase kinase (MKK6) (1996), J. Biol. Chem., 271, 2886-2891.
[Moriguchi 1996b] Moriguchi, T.; Kuroyanagi, N.; Yamaguchi, K.; Gotoh, Y.; Irie, K.; Kano, T.; Shirakabe, K.; Muro, Y.; Shibuya, H.; Matsumoto, K.; Nishida, E.; Hagiwara, M. A novel kinase cascade mediated by mitogen-activated protein kinase kinase 6 and MKK3 (1996), J. Biol. Chem., 271, 13675-13679.
[Stein 1996] Stein, B.; Brady, H.; Yang, M.X.; Young, D.B.; Barbosa, M.S. Cloning and characterization of MEK6, a novel member of the mitogen-activated protein kinase kinase cascade (1996), J. Biol. Chem., 271, 11427-11433.
[Doring 1993] Doring, F.; Drewes, G.; Berling, B.; Mandelkow, E.M. Cloning and sequencing of a cDNA encoding rat brain mitogen-activated protein (MAP) kinase activator (1993), Gene, 131, 303-304.
[Wu 1993b] Wu, J.; Harrison, J.K.; Vincent, L.A.; Haystead, C.; Haystead, T.A.; Michel, H.; Hunt, D.F.; Lynch, K.R.; Sturgill, T.W. Molecular structure of a protein-tyrosine/threonine kinase activating p42 mitogen-activated protein (MAP) kinase: MAP kinase kinase (1993), Proc. Natl. Acad. Sci. USA, 90, 173-177.
[Seger 1992] Seger, R.; Seger, D.; Lozeman, F.J.; Ahn, N.G.; Graves, L.M.; Campbell, J.S.; Ericsson, L.; Harrylock, M.; Jensen, A.M.; Krebs, E.G. Human T-cell mitogen-activated protein kinase kinases are related to yeast signal transduction kinases (1992), J. Biol. Chem., 267, 25628-25631.
[Kosako 1993] Kosako, H.; Nishida, E.; Gotoh, Y. cDNA cloning of MAP kinase kinase reveals kinase cascade pathways in yeasts to vertebrates (1993), EMBO J., 12, 787-794.
[Wu 1995] Wu, Y.; Han, M.; Guan, K.L. MEK-2, a Caenorhabditis elegans MAP kinase kinase, functions in Ras-mediated vulval induction and other developmental events (1995), Genes Dev., 9, 742-755.
[Glise 1995] Glise, B.; Bourbon, H.; Noselli, S. hemipterous encodes a novel Drosophila MAP kinase kinase, required for epithelial cell sheet movement (1995), Cell, 83, 451-461.
[Tsuda 1993] Tsuda, L.; Inoue, Y.H.; Yoo, M.A.; Mizuno, M.; Hata, M.; Lim, Y.M.; Adachi-Yamada, T.; Ryo, H.; Masamune, Y.; Nishida, Y. A protein kinase similar to MAP kinase activator acts downstream of the raf kinase in Drosophila (1993), Cell, 72, 407-414.
[English 1995] English, J.M.; Vanderbilt, C.A.; Xu, S.; Marcus, S.; Cobb, M.H. Isolation of MEK5 and differential expression of alternatively spliced forms (1995), J. Biol. Chem., 270, 28897-28902.
[Brott 1993] Brott, B.K.; Alessandrini, A.; Largaespada, D.A.; Copeland, N.G.; Jenkins, N.A.; Crews, C.M.; Erikson, R.L. MEK2 is a kinase related to MEK1 and is differentially expressed in murine tissues (1993), Cell Growth Differ., 4, 921-929.
[Pages 1994] Pages, G.; Brunet, A.; L'Allemain, G.; Pouyssegur, J. Constitutive mutant and putative regulatory serine phosphorylation site of mammalian MAP kinase kinase (MEK1) (1994), EMBO J., 13, 3003-3010.
[Huang 1994] Huang, C.J.; Lee, M.S.; Chang, G.D.; Huang, F.L.; Lo, T.B. Molecular cloning and sequencing of a carp cDNA encoding mitogen-activated protein kinase kinase (1994), Biochim. Biophys. Acta, 1220, 223-225.
[Wang 1997] Wang, H.; Meury, L.; Morais, R. Cloning and characterization of cDNAs encoding chicken mitogen-activated protein kinase kinase type 2, MEK2: downregulation of MEK2 in response to inhibition of mitochondrial DNA expression (1997), Biochemistry, 36, 15371-15380.
[Banuett 1994] Banuett, F.; Herskowitz, I. Identification of fuz7, a Ustilago maydis MEK/MAPKK homolog required for a-locus-dependent and -independent steps in the fungal life cycle (1994), Genes Dev., 8, 1367-1378.
[Ichijo 1997] Ichijo, H.; Nishida, E.; Irie, K.; ten Dijke, P.; Saitoh, M.; Moriguchi, T.; Takagi, M.; Matsumoto, K.; Miyazono, K.; Gotoh, Y. Induction of apoptosis by ASK1, a mammalian MAPKKK that activates SAPK/JNK and p38 signaling pathways (1997), Science, 275, 90-94.
[Loewith 2000] Loewith, R.; Hubberstey, A.; Young, D. Skh1, the MEK component of the mkh1 signaling pathway in Schizosaccharomyces pombe (2000), J. Cell Sci., 113, 153-160.
[Sugiura 1999] Sugiura, R.; Toda, T.; Dhut, S.; Shuntoh, H.; Kuno, T. The MAPK kinase Pek1 acts as a phosphorylation-dependent molecular switch (1999), Nature, 399, 479-483.
[Zhu 2000] Zhu, H.; Klemic, J.F.; Chang, S.; Bertone, P.; Casamayor, A.; Klemic, K.G.; Smith, D.; Gerstein, M.; Reed, M.A.; Snyder, M. Analysis of yeast protein kinases using protein chips (2000), Nat. Genet., 26, 283-289.
[Jia 2005] Jia, Y.; Quinn, C.M.; Bump, N.J.; Clark, K.M.; Clabbers, A.; Hardman, J.; Gagnon, A.; Kamens, J.; Tomlinson, M.J.; Wishart, N.; Allen, H. Purification and kinetic characterization of recombinant human mitogen-activated protein kinase kinase kinase COT and the complexes with its cellular partner NF-kappa B1 p105 (2005), Arch. Biochem. Biophys., 441, 64-74.
[Gil 2003] Gil, C.; Chaib-Oukadour, I.; Aguilera, J. C-terminal fragment of tetanus toxin heavy chain activates Akt and MEK/ERK signalling pathways in a Trk receptor-dependent manner in cultured cortical neurons (2003), Biochem. J., 373, 613-620.
[Liang 2006] Liang, K.W.; Ting, C.T.; Yin, S.C.; Chen, Y.T.; Lin, S.J.; Liao, J.K.; Hsu, S.L. Berberine suppresses MEK/ERK-dependent Egr-1 signaling pathway and inhibits vascular smooth muscle cell regrowth after in vitro mechanical injury (2006), Biochem. Pharmacol., 71, 806-817.
[Calipel 2003] Calipel, A.; Lefevre, G.; Pouponnot, C.; Mouriaux, F.; Eychene, A.; Mascarelli, F. Mutation of B-Raf in human choroidal melanoma cells mediates cell proliferation and transformation through the MEK/ERK Pathway (2003), J. Biol. Chem., 278, 42409-42418.
[Atwal 2003] Atwal, J.K.; Singh, K.K.; Tessier-Lavigne, M.; Miller, F.D.; Kaplan, D.R. Semaphorin 3F antagonizes neurotrophin-induced phosphatidylinositol 3-kinase and mitogen-activated protein kinase kinase signaling: a mechanism for growth cone collapse (2003), J. Neurosci., 23, 7602-7609.
[Kuhn 2005] Kuhn, D.; Wiese, M. LmxPK4, a mitogen-activated protein kinase kinase homologue of Leishmania mexicana with a potential role in parasite differentiation (2005), Mol. Microbiol., 56, 1169-1182.
[Karim 2006] Karim, F.; Hu, H.J.; Adwanikar, H.; Kaplan, D.R.; Gereau, R.W.T. Impaired inflammatory pain and thermal hyperalgesia in mice expressing neuron-specific dominant negative mitogen activated protein kinase kinase (MEK) (2006), Mol. Pain, 2, 2.
[Tan 2004] Tan, X.; Tamori, Y.; Egami, H.; Ishikawa, S.; Kurizaki, T.; Takai, E.; Hirota, M.; Ogawa, M. Analysis of invasion-metastasis mechanism in pancreatic cancer: involvement of tight junction transmembrane protein occludin and MEK/ERK signal transduction pathway in cancer cell dissociation (2004), Oncol. Rep., 11, 993-998.
[Michael 2006] Michael, L.; Swantek, J.; Robinson, M.J. Cloning and expression of human mitogen-activated protein kinase kinase 7gamma1 (2006), Biochem. Biophys. Res. Commun., 341, 679-683.
[Gibbs 2007] Gibbs, G.M.; Bianco, D.M.; Jamsai, D.; Herlihy, A.; Ristevski, S.; Aitken, R.J.; Kretser, D.M.; OBryan, M.K. Cysteine-rich secretory protein 2 binds to mitogen-activated protein kinase kinase kinase 11 in mouse sperm (2007), Biol. Reprod., 77, 108-114.
[Hsu 2007] Hsu, C.L.; Kikuchi, K.; Kondo, M. Activation of mitogen-activated protein kinase kinase (MEK)/extracellular signal regulated kinase (ERK) signaling pathway is involved in myeloid lineage commitment (2007), Blood, 110, 1420-1428.
[Cunningham 2006] Cunningham, S.C.; Kamangar, F.; Kim, M.P.; Hammoud, S.; Haque, R.; Iacobuzio-Donahue, C.A.; Maitra, A.; Ashfaq, R.; Hustinx, S.; Heitmiller, R.E.; Choti, M.A.; Lillemoe, K.D.; Cameron, J.L.; Yeo, C.J.; Schulick, R.D.; Montgomery, E. Claudin-4, mitogen-activated protein kinase kinase 4, and stratifin are markers of gastric adenocarcinoma precursor lesions (2006), Cancer Epidemiol. Biomarkers Prev., 15, 281-287.
[Kojima 2007] Kojima, K.; Konopleva, M.; Samudio, I.J.; Ruvolo, V.; Andreeff, M. Mitogen-activated protein kinase kinase inhibition enhances nuclear proapoptotic function of p53 in acute myelogenous leukemia cells (2007), Cancer Res., 67, 3210-3219.
[Ross 2007] Ross, K.R.; Corey, D.A.; Dunn, J.M.; Kelley, T.J. SMAD3 expression is regulated by mitogen-activated protein kinase kinase-1 in epithelial and smooth muscle cells (2007), Cell. Signal., 19, 923-931.
[Lee 2006] Lee, S.D.; Chang, S.H.; Kuo, W.H.; Ying, T.H.; Kuo, W.W.; Li, P.C.; Hsu, H.H.; Lu, M.C.; Ting, H.; Huang, C.Y. Role of mitogen-activated protein kinase kinase in Porphyromonas gingivalis-induced myocardial cell hypertrophy and apoptosis (2006), Eur. J. Oral Sci., 114, 154-159.
[Xia 2007] Xia, D.; Srinivas, H.; Ahn, Y.H.; Sethi, G.; Sheng, X.; Yung, W.K.; Xia, Q.; Chiao, P.J.; Kim, H.; Brown, P.H.; Wistuba, I.I.; Aggarwal, B.B.; Kurie, J.M. Mitogen-activated protein kinase kinase-4 promotes cell survival by decreasing PTEN expression through an NF kappa B-dependent pathway (2007), J. Biol. Chem., 282, 3507-3519.
[Spicer 2007] Spicer, J.A.; Rewcastle, G.W.; Kaufman, M.D.; Black, S.L.; Plummer, M.S.; Denny, W.A.; Quin, J.; Shahripour, A.B.; Barrett, S.D.; Whitehead, C.E.; Milbank, J.B.; Ohren, J.F.; Gowan, R.C.; Omer, C.; Camp, H.S.; Esmaeil, N.; Moore, K.; Sebolt-Leopold, J.S.; Pryzbranowski, S.; Merriman, R.L.; Ortwine, D.F.; Warmus, 4-anilino-5-carboxamido-2-pyridone derivatives as noncompetitive inhibitors of mitogen-activated protein kinase kinase (2007), J. Med. Chem., 50, 5090-5102.
[Feinstein 2007] Feinstein, T.N.; Linstedt, A.D. Mitogen-activated protein kinase kinase 1-dependent Golgi unlinking occurs in G2 phase and promotes the G2/M cell cycle transition (2007), Mol. Biol. Cell, 18, 594-604.
[Demuth 2007] Demuth, T.; Reavie, L.B.; Rennert, J.L.; Nakada, M.; Nakada, S.; Hoelzinger, D.B.; Beaudry, C.E.; Henrichs, A.N.; Anderson, E.M.; Berens, M.E. MAP-ing glioma invasion: mitogen-activated protein kinase kinase 3 and p38 drive glioma invasion and progression and predict patient survival (2007), Mol. Cancer Ther., 6, 1212-1222.
[Whitmarsh 2007] Whitmarsh, A.J.; Davis, R.J. Role of mitogen-activated protein kinase kinase 4 in cancer (2007), Oncogene, 26, 3172-3184.
[Doczi 2007] Doczi, R.; Brader, G.; Pettko-Szandtner, A.; Rajh, I.; Djamei, A.; Pitzschke, A.; Teige, M.; Hirt, H. The Arabidopsis mitogen-activated protein kinase kinase MKK3 is upstream of group C mitogen-activated protein kinases and participates in pathogen signaling (2007), Plant Cell, 19, 3266-3279.
[Chen 2007] Chen, Y.C.; Lin, H.H.; Jeng, S.T. Calcium influxes and mitogen-activated protein kinase kinase activation mediate ethylene inducing ipomoelin gene expression in sweet potato (2007), Plant Cell Environ., 31, 62-72.
[Mokhtari 2008] Mokhtari, D.; Myers, J.W.; Welsh, N. The MAPK kinase kinase-1 is essential for stress-induced pancreatic islet cell death (2008), Endocrinology, 149, 3046-3053.
[Kang 2008] Kang, N.J.; Lee, K.W.; Lee, D.E.; Rogozin, E.A.; Bode, A.M.; Lee, H.J.; Dong, Z. Cocoa procyanidins suppress transformation by inhibiting mitogen-activated protein kinase kinase (2008), J. Biol. Chem., 283, 20664-20673.
[Ding 2008] Ding, Y.; Boguslawski, E.A.; Berghuis, B.D.; Young, J.J.; Zhang, Z.; Hardy, K.; Furge, K.; Kort, E.; Frankel, A.E.; Hay, R.V.; Resau, J.H.; Duesbery, N.S. Mitogen-activated protein kinase kinase signaling promotes growth and vascularization of fibrosarcoma (2008), Mol. Cancer Ther., 7, 648-658.
[Kumar 2008] Kumar, K.; Rao, K.P.; Sharma, P.; Sinha, A.K. Differential regulation of rice mitogen activated protein kinase kinase (MKK) by abiotic stress (2008), Plant Physiol. Biochem., 46, 891-897.
[Wang 2010] Wang, X.; Ye, X.L.; Liu, R.; Chen, H.L.; Bai, H.; Liang, X.; Zhang, X.D.; Wang, Z.; Li, W.L.; Hai, C.X. Antioxidant activities of oleanolic acid in vitro: possible role of Nrf2 and MAP kinases (2010), Chem. Biol. Interact., 184, 328-337.
[Maharjan 2010] Maharjan, S.; Serova, L.I.; Sabban, E.L. Membrane-initiated estradiol signaling increases tyrosine hydroxylase promoter activity with ERalpha in PC12 cells (2010), J. Neurochem., 112, 42-55.
[Zheng 2012] Zheng, L.S.; Zhang, Y.Y.; Wu, J.W.; Wu, Z.; Zhang, Z.Y.; Wang, Z.X. A continuous spectrophotometric assay for mitogen-activated protein kinase kinases (2012), Anal. Biochem., 421, 191-197.
[Matsumoto 2012] Matsumoto, T.; Kinoshita, T.; Kirii, Y.; Tada, T.; Yamano, A. Crystal and solution structures disclose a putative transient state of mitogen-activated protein kinase kinase 4 (2012), Biochem. Biophys. Res. Commun., 425, 195-200.
[Low 2012] Low, H.; Chua, C.S.; Sim, T.-S. Plasmodium falciparum possesses a unique dual-specificity serine/threonine and tyrosine kinase, Pfnek3 (2012), Cell. Mol. Life Sci., 69, 1523-1535.
[Jensen 2011] Jensen, B.C.; Kifer, C.T.; Parsons, M. Trypanosoma brucei: two mitogen activated protein kinase kinases are dispensable for growth and virulence of the bloodstream form (2011), Exp. Parasitol., 128, 250-255.
[Chapman 2011] Chapman, M.S.; Miner, J.N. Novel mitogen-activated protein kinase kinase inhibitors (2011), Expert Opin. Investig. Drugs, 20, 209-220.
[Tian 2016] Tian, L.; Wang, Y.; Yu, J.; Xiong, D.; Zhao, H.; Tian, C. The mitogen-activated protein kinase kinase VdPbs2 of Verticillium dahliae regulates microsclerotia formation, stress response, and plant infection (2016), Front. Microbiol., 7, 1532.
[Yan 2010] Yan, L.; Yang, Q.; Sundin, G.W.; Li, H.; Ma, Z. The mitogen-activated protein kinase kinase BOS5 is involved in regulating vegetative differentiation and virulence in Botrytis cinerea (2010), Fungal Genet. Biol., 47, 753-760.
[Xing 2015] Xing, Y.; Chen, W.H.; Jia, W.; Zhang, J. Mitogen-activated protein kinase kinase 5 (MKK5)-mediated signalling cascade regulates expression of iron superoxide dismutase gene in Arabidopsis under salinity stress (2015), J. Exp. Bot., 66, 5971-5981.
[Cai 2014] Cai, G.; Wang, G.; Wang, L.; Liu, Y.; Pan, J.; Li, D. A maize mitogen-activated protein kinase kinase, ZmMKK1, positively regulated the salt and drought tolerance in transgenic Arabidopsis (2014), J. Plant Physiol., 171, 1003-1016.
[Geng 2015] Geng, P.; Ou, J.; Xie, G.; Li, J.; Zhao, X.; Xiang, L.; Liao, Y.; Wang, N.; Liang, H. Mitogen-activated protein kinase kinase 4 gene polymorphism and cancer risk (2015), Medicine (Baltimore), 94, e0938.
[Lee 2015] Lee, H. Mitogen-activated protein kinase kinase 3 is required for regulation during dark-light transition (2015), Mol. Cells, 38, 651-656.
[Moretti 2014] Moretti, M.; Rossi, M.; Ciuffo, M.; Turina, M. Functional characterization of the three mitogen-activated protein kinase kinases (MAP2Ks) present in the Cryphonectria parasitica genome reveals the necessity of Cpkk1 and Cpkk2, but not Cpkk3, for pathogenesis on chestnut (Castanea spp.) (2014), Mol. Plant Pathol., 15, 500-512.
[Wang 2016c] Wang, C.; Lu, W.; He, X.; Wang, F.; Zhou, Y.; Guo, X.; Guo, X. The cotton mitogen-activated protein kinase kinase 3 functions in drought tolerance by regulating stomatal responses and root growth (2016), Plant Cell Physiol., 57, 1629-1642.
[Chen 2012] Chen, T.; Zhu, H.; Ke, D.; Cai, K.; Wang, C.; Gou, H.; Hong, Z.; Zhang, Z. A MAP kinase kinase interacts with SymRK and regulates nodule organogenesis in Lotus japonicus (2012), Plant Cell, 24, 823-838.
[Kumar 2014] Kumar, K.; Sinha, A.K. Genome-wide transcriptome modulation in rice transgenic lines expressing engineered mitogen activated protein kinase kinase 6 (2014), Plant Signal. Behav., 9, e28502.
[Wankhede 2013] Wankhede, D.P.; Misra, M.; Singh, P.; Sinha, A.K. Rice mitogen activated protein kinase kinase and mitogen activated protein kinase interaction network revealed by in-silico docking and yeast two-hybrid approaches (2013), PLoS ONE, 8, e65011.
[Kumar 2013] Kumar, K.; Sinha, A.K. Overexpression of constitutively active mitogen activated protein kinase kinase 6 enhances tolerance to salt stress in rice (2013), Rice (N.Y.), 6, 25.
[Kinoshita 2017] Kinoshita, T.; Hashimoto, T.; Sogabe, Y.; Fukada, H.; Matsumoto, T.; Sawa, M. High-resolution structure discloses the potential for allosteric regulation of mitogen-activated protein kinase kinase 7 (2017), Biochem. Biophys. Res. Commun., 493, 313-317 .
[Nakamura 2016] Nakamura, S.; Pourkheirandish, M.; Morishige, H.; Kubo, Y.; Nakamura, M.; Ichimura, K.; Seo, S.; Kanamori, H.; Wu, J.; Ando, T.; Hensel, G.; Sameri, M.; Stein, N.; Sato, K.; Matsumoto, T.; Yano, M.; Komatsuda, T. Mitogen-activated protein kinase kinase 3 regulates seed dormancy in barley (2016), Curr. Biol., 26, 775-781 .
[BRENDA reference 761466] BRENDA reference 761466 
[Gibson 2019] Gibson, E.S.; Woolfrey, K.M.; Li, H.; Hogan, P.G.; Nemenoff, R.A.; Heasley, L.E.; DellAcqua, M.L. Subcellular localization and activity of the mitogen-activated protein kinase kinase 7 (MKK7) gamma isoform are regulated through binding to the phosphatase calcineurin (2019), Mol. Pharmacol., 95, 20-32 .
[Chang 2017] Chang, Y.; Yang, H.; Ren, D.; Li, Y. Activation of ZmMKK10, a maize mitogen-activated protein kinase kinase, induces ethylene-dependent cell death (2017), Plant Sci., 264, 129-137 .